# Ubiquitin-like modifier-activating enzyme 1 (gene UBA1, UniProt P22314, HMDBP00618); also called Protein A1S9, Ubiquitin-activating enzyme E1

Organism: Homo sapiens
Type: enzyme
EC: 6.2.1.45
General function: Involved in catalytic activity
Specific function: Activates ubiquitin by first adenylating its C-terminal glycine residue with ATP, and thereafter linking this residue to the side chain of a cysteine residue in E1, yielding an ubiquitin- E1 thioester and free AMP
Domains: ThiF (PF00899), UBA_e1_C (PF09358), UBA_e1_thiolCys (PF10585), UBACT (PF02134)

## Associated metabolites
Adenosine monophosphate; Pyrophosphate; Adenosine triphosphate; Phosphate

## Gene Ontology
Function: binding; catalytic activity; nucleoside binding; purine nucleoside binding; adenyl nucleotide binding; adenyl ribonucleotide binding; atp binding; small protein activating enzyme activity
Process: metabolic process; macromolecule metabolic process; macromolecule modification; protein modification process

## References
PMID 15489334, PMID 15592455, PMID 19608861, PMID 18669648, PMID 19690332, PMID 15302935, PMID 19413330, PMID 15772651, PMID 16964243, PMID 1606621, PMID 1986373, PMID 1871145, PMID 2390975, PMID 16227972, PMID 18179898